MNXR159571: Hexadecanoyl acyl carrier proteinmalonyl acyl carrier protein C acyltransferase

Reaction: 3 Oxooctadecanoyl acp (MNXM1091931) + Acyl carrier Protein (MNXM1092519) + CO2 (MNXM13) = Hexadecanoyl acyl carrier protein (MNXM1093139) + Malonyl acyl carrier protein (MNXM1093341)
Not balanced or not checked.
Compounds:
- 3 Oxooctadecanoyl acp (MNXM1091931; biggM:3oxocdacp)
- Acyl carrier Protein (MNXM1092519; biggM:acp)
- CO2 (MNXM13; chebi:16526), CO2, charge 0, SMILES O=C=O
- Hexadecanoyl acyl carrier protein (MNXM1093139; biggM:hdeacp)
- Malonyl acyl carrier protein (MNXM1093341; biggM:malacp)

The same reaction in each source database:
- BiGG MCMAT8 (Hexadecanoyl acyl carrier proteinmalonyl acyl carrier protein C acyltransferase): CO2 CO2 + 3 Oxooctadecanoyl acp + Acyl carrier Protein = H+ + Hexadecanoyl acyl carrier protein + Malonyl acyl carrier protein
